A KEGG ortholog group

Reactions catalysed
* Succinate semialdehyde + NAD+ + H2O <=> Succinate + NADH + H+ (R00713)
* Succinate semialdehyde + NADP+ + H2O <=> Succinate + NADPH + H+ (R00714)

Pathways
* Alanine, aspartate and glutamate metabolism (map00250)
* Butanoate metabolism (map00650)
* Nicotinate and nicotinamide metabolism (map00760)
* Metabolic pathways (map01100)
* Microbial metabolism in diverse environments (map01120)

Functional classification
* Enzymes > 1. Oxidoreductases > 1.2  Acting on the aldehyde or oxo group of donors > 1.2.1  With NAD+ or NADP+ as acceptor > 1.2.1.16  this ortholog [NAD(P)+]
* Enzymes > 1. Oxidoreductases > 1.2  Acting on the aldehyde or oxo group of donors > 1.2.1  With NAD+ or NADP+ as acceptor > 1.2.1.24  succinate-semialdehyde dehydrogenase (NAD+)

Name of this ortholog: succinate-semialdehyde dehydrogenase
KEGG ortholog K08324
Symbol: sad
EC: 1.2.1.16, 1.2.1.24

Genes in model organisms
* Escherichia coli K-12 MG1655: sad

Cross-references
* COG: COG1012
* GO: 0009013 0004777

References
* Donnelly MI and Cooper RA. Succinic semialdehyde dehydrogenases of Escherichia coli: their role in the degradation of p-hydroxyphenylacetate and gamma-aminobutyrate. Eur J Biochem 113:555-61 (1981) PMID:7011797
* Fuhrer T et al. Computational prediction and experimental verification of the gene encoding the NAD+/NADP+-dependent succinate semialdehyde dehydrogenase in Escherichia coli. J Bacteriol 189:8073-8 (2007) doi:10.1128/JB.01027-07
